1-naphthol
Bos taurus, Comparative Toxicogenomics Database, MeSH C029350

Interactions in context:
- SULT1A1 protein results in increased sulfation of 1-naphthol (PMID 14508638)
- UGT1A6 protein results in increased glucuronidation of 1-naphthol (PMID 11324718)
